Relations between molecules in a Homo sapiens pathway from NCI Pathway Interaction Database.
Pathway Commons derived these pairs by rule from the database's reactions. Any PMIDs belong to those reactions, and may not test the pair.

- RSPO1 changes the state of DKK1, LRP6 [PMID 17804805, 18606139, 20053636].
- RSPO1 controls transport of DKK1, LRP6 [PMID 17804805, 18606139, 20053636].
- Found in complexes with one another: ATP6AP2, FZD8, LRP6, WNT3A [PMID 14734786].
- Found in complexes with one another: FZD1, LRP6, WNT1 [PMID 14734786].
- Found in complexes with one another: DKK1, KREMEN1, LRP6 [PMID 27524201].
- Found in complexes with one another: FZD5, LRP6, WNT7A [PMID 14734786, 22473993].
- Found in complexes with one another: FZD9, LRP6, WNT2 [PMID 14734786].
- Found in complexes with one another: FZD2, LRP6, WNT3A [PMID 14734786].
- Found in complexes with one another: FZD8, IGFBP4, LRP6.
- Found in complexes with one another: DKK1, KREMEN2, LRP6.
- Found in complexes with one another: FZD8, LRP6, SOST.
- Found in complexes with one another: FZD1, LRP6, WNT3 [PMID 14734786].
- Found in complexes with one another: CTHRC1, FZD5, ROR2, WNT3A [PMID 14734786].
- Found in complexes with one another: CTHRC1, FZD6, ROR2, WNT3A [PMID 14734786].
- Found in complexes with one another: FZD1, WNT3A [PMID 14734786].
- Found in complexes with one another: WIF1, WNT3A.
- Found in complexes with one another: FZD1, LRP5, WNT7B [PMID 14734786].
- Found in complexes with one another: FZD1, WNT2 [PMID 14734786].
- Found in complexes with one another: FZD8, RYK, WNT1 [PMID 14734786].
- Found in complexes with one another: FZD10, LRP5, WNT7B [PMID 14734786].
- Found in complexes with one another: FZD4, LRP5, WNT5A [PMID 14734786, 19837033].
- Found in complexes with one another: LRP5, WNT1.
- Found in complexes with one another: DKK1, LRP5.
- Found in complexes with one another: FZD2, ROR2, WNT5A [PMID 14734786].
- Found in complexes with one another: FZD7, WNT5A [PMID 14734786].

Genes (29): ATP6AP2, CTHRC1, DKK1, FZD1, FZD10, FZD2, FZD4, FZD5, FZD6, FZD7, FZD8, FZD9, IGFBP4, KREMEN1, KREMEN2, LRP5, LRP6, ROR2, RSPO1, RYK, SOST, WIF1, WNT1, WNT2, WNT3, WNT3A, WNT5A, WNT7A, WNT7B

Pathway: Wnt signaling network